N4-(2,2-dimethyl-3-oxo-4H-pyrid(1,4)oxazin-6-yl)-5-fluoro-N2-(3,4,5-trimethoxyphenyl)-2,4-pyrimidinediamine
Mus musculus, Comparative Toxicogenomics Database, MeSH C510788

N4-(2,2-dimethyl-3-oxo-4H-pyrid(1,4)oxazin-6-yl)-5-fluoro-N2-(3,4,5-trimethoxyphenyl)-2,4-pyrimidinediamine results in decreased expression of protein:
- Il13 (PMID 16339999)
